Genetic dissection of the impact of miR-33a and miR-33b during the progression of atherosclerosis
Genetic dissection of the impact of miR-33a and miR-33b during the progression of atherosclerosis. Nathan L. Price, et al. Cell Rep. ;21(5):1317-1330. PMC5687841, F6

(A) NFKB signaling pathway analysis using Ingenuity Pathway Analisis (IPA) tool. Genes represented in green color are down-regulated in peritoneal macrophages (Mθs) isolated from Ldlr−/−miR-33−/− (DKO) fed a WD for 12 wks compared to Mθs obtained from WT mice. (B) Network of genes known to interact with phosphatidylserine and phosphatidylethanolamine whose expression is significantly altered in miR-33 deficient macrophages. Prediction analysis identifies genes in which inhibition (blue) or activation (red) is predicted based on changes in these lipid species. Overall changes in this network are predicted to inhibit inflammatory response.

Automatic matches of the figure's words to Homo sapiens gene names (unchecked): EGF, TNF, NGF, LTA, TGFA, LTBR, TIRAP, MYD88, LCK, ZAP70, TAB2, TAB3, RELA, RELB, REL, VCP, SERPINB2, SPHK1, SDC4, MGLL
